Disease: Fanconi's anaemia
Species: Homo sapiens
Database: PhosphoSitePlus disease-associated sites

Proteins with decreased modification (1):
- STMN1 (stathmin 1): S16-p decreased; S38-p decreased; PMID 26466335

Proteins with other changes (1):
- FANCG (FA complementation group G): S7-p ; PMID 15299017
